ZNF654
Organism: Homo sapiens
Identifier: Q8IZM8
Protein name: Zinc finger protein 654

Regulation collected from pathway and interaction resources:
AR (Androgen receptor) regulates transcription of ZNF654 [HTRIdb; PMID 20610535]
E2F4 (Transcription factor E2F4) regulates transcription of ZNF654 [HTRIdb; PMID 17531812]
Transcription factors without a cited paper, each regulates transcription of ZNF654: E2F1 [PAZAR, RegNetwork, TRED, DoRothEA confidence A]

Intercellular roles and location: intracellular